MNXR145047: glycogen synthase (ADPGlc)

Reaction: ADP-alpha-D-glucose (MNXM1105977) = ADP (MNXM40333) + Glycogen (MNXM738131)
Not balanced or not checked.
Compounds:
- ADP-alpha-D-glucose (MNXM1105977; chebi:57498), C16H23N5O15P2, charge -2, SMILES NC1=NC=NC2=C1N=CN2[C@@H]1O[C@H](COP(=O)([O-])OP(=O)([O-])O[C@H]2O[C@H](CO)[C@@H](O)[C@H](O)[C@H]2O)[C@@H](O)[C@H]1O
- ADP (MNXM40333; chebi:456216), C10H12N5O10P2, charge -3, SMILES NC1=NC=NC2=C1N=CN2[C@@H]1O[C@H](COP(=O)([O-])OP(=O)([O-])[O-])[C@@H](O)[C@H]1O
- Glycogen (MNXM738131; keggC:C00182), C24H42O21, charge 0, SMILES OC[C@H]1O[C@H](OC[C@H]2O[C@H](O[C@H]3[C@H](O)[C@@H](O)[C@@H](O)O[C@@H]3CO)[C@H](O)[C@@H](O)[C@@H]2O[C@H]2O[C@H](CO)[C@@H](O)[C@H](O)[C@H]2O)[C@H](O)[C@@H](O)[C@@H]1O

The same reaction in each source database:
- ModelSEED rxn13643 (glycogen synthase (ADPGlc); GLCS1): ADPglucose = ADP + H+ + Glycogen
- VMH GLCS1: ADP alpha-D-glucoside(2-) => h + ADP + glycogen
